Internal anal sphincter (IAS) smooth muscle cell contraction is dependent on an increase in cellular calcium (Ca2+)
Neuromyogenic properties of the internal anal sphincter: therapeutic rationale for anal fissures. R BHARDWAJ, et al. Gut. 2000 Jun;46(6):861-868. PMC1756456, F1

Internal anal sphincter (IAS) smooth muscle cell contraction is dependent on an increase in cellular calcium (Ca2+). This can be produced by direct influx of calcium through membrane Ca2+ channels or by stimulation of α1 adrenoceptors. The latter pathway results in release of Ca2+ from the sarcoplasmic reticulum mediated via inositol-1'4'5'- triphosphate (IP3). Relaxation is induced by antagonising membrane Ca2+ channels or α1 adrenoceptors. Stimulation of β2 adrenoceptors results in a return of Ca2+ to the sarcoplasmic reticulum, mediated through cyclic adenine-3'5'-monophosphate (cAMP). Stimulation of nitric oxide (NO) containing non-adrenergic non-cholinergic (NANC) enteric neurones induces a cyclic guanosine-3'5'-monophosphate (cGMP) mediated decrease in cellular Ca2+. Muscarinic nerve stimulation, through release of acetylcholine (Ach), promotes the synthesis of NO.
